An enzyme

Reaction
  palmitoyl-CoA + [protein]-L-cysteine = [protein]-S-palmitoyl-L-cysteine + CoA

Reactions in KEGG
  Palmitoyl-CoA + [Protein]-L-cysteine <=> S-Palmitoylprotein + CoA (R10484)

Substrates
  palmitoyl-CoA; [protein]-L-cysteine

Products
  [protein]-S-palmitoyl-L-cysteine; CoA

Name of this enzyme: protein S-acyltransferase
EC 2.3.1.225
Class: Transferases > Acyltransferases > Transferring groups other than aminoacyl groups
Systematic name: palmitoyl-CoA:[protein]-L-cysteine S-palmitoyltransferase
Also called: DHHC palmitoyl transferase; S-protein acyltransferase; G-protein palmitoyltransferase

Comment
  The enzyme catalyses the posttranslational protein palmitoylation that plays a role in protein-membrane interactions, protein trafficking, and enzyme activity. Palmitoylation increases the hydrophobicity of proteins or protein domains and contributes to their membrane association.

Orthologs
  palmitoyltransferase ZDHHC1/11 (ZDHHC1_11, K20027): human ZDHHC1, ZDHHC11B, ZDHHC11; Arabidopsis AT1G69420, AT2G33640, AT3G22180, AT4G01730, AT4G15080
  palmitoyltransferase ZDHHC14/18 (ZDHHC14_18, K16675): human ZDHHC14, ZDHHC18; Arabidopsis AT4G24630, AT5G50020
  palmitoyltransferase ZDHHC13/17 (ZDHHC13_17, HIP14, K20032): human ZDHHC17, ZDHHC13; budding yeast AKR1, AKR2; Arabidopsis AT2G14255, TIP1
  palmitoyltransferase ZDHHC2/15/20 (ZDHHC2_15_20, K20028): human ZDHHC15, ZDHHC20, ZDHHC2; budding yeast PFA3; Arabidopsis AT3G60800, AT4G00840, AT4G22750
  palmitoyltransferase ZDHHC9 (ZDHHC9, K25778): human ZDHHC9
  palmitoyltransferase ZDHHC4 (ZDHHC4, SWF1, K20003): human ZDHHC4; budding yeast SWF1; Arabidopsis AT3G04970
  palmitoyltransferase (ZDHHC, K18932): human ZDHHC19, ZDHHC24, ZDHHC23, ZDHHC22, ZDHHC21, ZDHHC16, ZDHHC12; budding yeast PFA5, PFA4; Arabidopsis AT3G51390
  palmitoyltransferase ZDHHC3/7/25 (ZDHHC3_7_25, K20029): human ZDHHC3, ZDHHC7; Arabidopsis AT3G09320, AT5G04270
  palmitoyltransferase ZDHHC6 (ZDHHC6, K20031): human ZDHHC6
  palmitoyltransferase ZDHHC5/8 (ZDHHC5_8, K20030): human ZDHHC5, ZDHHC8

History
  EC 2.3.1.225 created 2013

References
  Dunphy JT et al. G-protein palmitoyltransferase activity is enriched in plasma membranes. J Biol Chem 271:7154-9 (1996) PMID:8636152
  Veit M et al. Biochemical characterization of the vacuolar palmitoyl acyltransferase. FEBS Lett 540:101-5 (2003) PMID:12681491
  Batistic O. Genomics and localization of the Arabidopsis DHHC-cysteine-rich domain S-acyltransferase protein family. Plant Physiol 160:1597-612 (2012) PMID:22968831
  Jennings BC and Linder ME. DHHC protein S-acyltransferases use similar ping-pong kinetic mechanisms but display different acyl-CoA specificities. J Biol Chem 287:7236-45 (2012) PMID:22247542
  Zhou LZ et al. Protein S-ACYL Transferase10 is critical for development and salt tolerance in Arabidopsis. Plant Cell 25:1093-107 (2013) PMID:23482856
